Pathway figure: Maintenance of a quiescent primordial follicle is regulated by Hippo and Akt signaling
Paper: Biomechanics and mechanical signaling in the ovary: a systematic review. Jaimin S. Shah, et al. J Assist Reprod Genet. 2018 Jul;35(7):1135-1148. PMC6063820, F2
Text mining of the figure suggests these Homo sapiens genes: PTEN, PDK1, RHO, LATS2, LATS1, MST1, SAV1, FOXO3

Caption: Maintenance of a quiescent primordial follicle is regulated by Hippo and Akt signaling. The Hippo signaling pathway inhibits primordial follicle activation. Cells probe the rigidity of their microenvironment and respond through central regulators of intracellular contractility (e.g., Rho GTPase and Rho-associated protein kinase (ROCK)). (A) An increase in internal stress from environmental rigidity (lightning bolt) is likely mechanically mediated through actin by negative growth factors (i.e., macrophage stimulating (MST1/2), salvador 1 (SAV1), and large tumor-suppressor homolog (LATS1/2)) that signals to the cell via Rho GTPase and ROCK phosphorylation of yes-associated protein (YAP) and transcriptional coactivator with PDZ-binding motif (TAZ), (B) inhibiting it from crossing to the nucleus to bind to promoter regions on the DNA to promote transcription of growth stimulators. Thus, the Hippo signaling pathway appears to utilize internal mechanical stress and associated mechanical signaling to maintain the follicle in a quiescent state and inhibit follicular activation. (C) Phosphatase and tensin homolog deleted from chromosome 10 (PTEN) dephosphorylates activated phosphatidylinositol-3,4,5-triphosphate (PIP3) to phosphatidylinositol-4,5-bisphosphate (PIP2) preventing follicular activation by counteracting the Akt (protein kinase B) pathway and allowing forkhead box O3 (FOXO3) transcription factor, an essential regulator of follicular quiescence, to maintain the latency period of the follicle. The red arrows indicate pathways that are likely active to maintain follicle latency while gray arrows signify non-active steps. PI3K, phosphatidylinositol 3-kinase; PDK1, 3-phosphoinositide-dependent protein kinase-1 *SUN1/2, transmembrane proteins; Nesprin, nuclear envelope spectrin repeat protein.
